MNXR131689: glutaconate CoA-transferase

Reaction: hexanedioyl-CoA + trans-glutaconate = hexanedioate + (2E)-glutaconyl-CoA
Mass and charge balanced.
EC numbers: 2.8.3.12 (glutaconate CoA-transferase)

The same reaction in each source database:
- SABIO-RK 13025: Adipate + Glutaconyl-1-CoA = (E)-Glutaconate + Adipyl-CoA
